Pathway figure: Major pathways governing oxidative stress in PAD
Paper: Oxidative stress and antioxidant treatment in patients with peripheral artery disease. Panagiotis Koutakis, et al. Physiol Rep. 2018 Apr;6(7):e13650. PMC5880878, F1

Caption: Major pathways governing oxidative stress in PAD. Effort induced cycles of ischemia and reperfusion lead to increased reactive oxygen species production by mitochondria, with the two major sites of ROS production being ETC complexes I and III. The increased ROS production may further cause cumulative mtDNA damage, and progressive ETC dysfunction. Nrf2 may be a key component in attenuating oxidative stress in ischemia‐reperfusion injury. H2S can increase localization of Nrf2, modulating the expression of many antioxidant genes, as well as activation of the HO‐1 signaling pathway.
